Kinetic measurements of one enzymatic reaction
Homo sapiens: unspecific monooxygenase (EC 1.14.14.1), CYP1A2 (P05177). Source: Functional characterization of four allelic variants of human cytochrome P450 1A2 (PMID 14725854).
  - forward direction; recombinant; pH 7.4, 37 °C; concentration(unknown compound) 1e-07 M, Km(2-Amino-2,4-dimethylimidazo[4,5-f]quinoline) 2.6e-05 ± 7e-06 M, kcat/Km(2-Amino-2,4-dimethylimidazo[4,5-f]quinoline) 2000 M^-1 s^-1, kcat 0.05 ± 0.003333 s^-1
  - forward direction

Reaction: H+ + NADPH + O2 + 2-Amino-2,4-dimethylimidazo[4,5-f]quinoline <-> H2O + NADP+ + 2-Hydroxyamino-2,4-dimethylimidazo[4,5-f]quinoline (SABIO-RK)